Organism: Homo sapiens
Source: CORUM
Cell line: T cell line Kit225
Purification: anti bait coimmunoprecipitation; experimental interaction detection
Reference: PMID 12023369

Subunits (4):
- IL12RB1 (interleukin 12 receptor subunit beta 1): Interleukin-12 receptor subunit beta-1
- IL23R (interleukin 23 receptor): Interleukin-23 receptor
- IL12B (interleukin 12B): Interleukin-12 subunit beta
- IL23A (interleukin 23 subunit alpha): Interleukin-23 subunit alpha

Complex: IL-23 receptor-IL-23 complex
Isolation of the IL-23 heterodimer has been described in PMID: 11114383. The heterodimeric IL-23 as well as the heterodimeric IL-12 binds to the IL-12 receptor beta1 subunit (IL12RB1) common to IL-12 and IL-23 receptor complexes. Intracellular signaling is mediated by the subunit IL-23R or IL-12RB2 (PMID: 8943050; 22123062).
Synonyms: IL-12RB1/IL-23R receptor-IL-23 complex; Interleukin-12RB1/interleukin-23R receptor-interleukin-23 complex; IL12B-IL12RB1-IL23A-IL23R complex
Functions: immune response; cytokine-mediated signaling pathway; type II interferon production; response to cytokine; interleukin-23-mediated signaling pathway; interleukin-23 receptor activity; regulation of inflammatory response; memory T cell proliferation
Drugs: Tildrakizumab, guselkumab, and risankizumab are a high-affinity antibodies that selectively target the p19 subunit of interleukin 23 (IL23A) to block the binding of IL-23 to the IL-23RA subunit of the IL-23 receptor. (PMID: 25754330; 26121196; 25769911). Binding to IL12B is only indirect. Ustekinumab is a monoclonal antibody that binds to the p40 subunit (IL12B) common to IL-12 and IL-23 and pevents IL-12 and IL-23 from binding to the IL-12Rbeta1 (IL12RB1) receptor chain of IL-12 (IL-12Rbeta1/beta2) and IL-23 (IL-12Rbeta1/23R) receptor complexes on the surface of NK and T cells (PMID: 22123062; 21747388). Binding to IL23A is only indirect.
